Pyrimidine metabolism

ModelSEED model template for archaea, version 6. Each reaction is followed by the functional roles that bring it into a model.

ATP + 2'-Deoxy-5-hydroxymethylcytidine-5'-diphosphate => ADP + 2'-Deoxy-5-hydroxymethylcytidine-5'-triphosphate (rxn00107; conditional)
  requires: Nucleoside diphosphate kinase (EC 2.7.4.6)
ADP + 2'-Deoxy-5-hydroxymethylcytidine-5'-diphosphate <=> ATP + H+ + 5-Hydroxymethyldeoxycytidylate (rxn00108; conditional)
H2O + 5-10-Methylenetetrahydrofolate + dCMP <=> Tetrahydrofolate + 5-Hydroxymethyldeoxycytidylate (rxn01223; conditional)
  requires: Deoxycytidylate 5-hydroxymethyltransferase (EC 2.1.2.8)
H2O + UDP => Phosphate + 2 H+ + UMP (rxn00116; conditional)
  requires: Putative periplasmic protein YibQ, distant homology with nucleoside diphosphatase and polysaccharide deacetylase
ATP + H+ + UMP <=> ADP + UDP (rxn00119; conditional)
  requires: Uridylate kinase (EC 2.7.4.-) OR Uridine monophosphate kinase (EC 2.7.4.22) OR Uridylate kinase (EC 2.7.4.22)
ATP + UDP <=> ADP + UTP (rxn00117; conditional)
  requires: Nucleoside diphosphate kinase (EC 2.7.4.6)
H2O + UTP => Phosphate + UDP + H+ (rxn00120; conditional)
H2O + CMP <=> ribose-5-phosphate + Cytosine (rxn00362; conditional)
  requires: Pyrimidine/purine nucleotide 5'-monophosphate nucleosidase PpnN (EC 3.2.2.4) (EC 3.2.2.10)
H2O + H+ + Cytosine => NH3 + Uracil (rxn00717; conditional)
  requires: Cytosine deaminase (EC 3.5.4.1)
Uracil + ribose-5-phosphate => H2O + Pseudouridine 5'-phosphate (rxn00776; conditional)
  requires: (Pseudouridine 5'-phosphate glycosidase AND Pseudouridine 5'-phosphate glycosidase (EC 4.2.1.70)) OR Ribosomal small subunit pseudouridine synthase A (EC 4.2.1.70) OR tRNA pseudouridine synthase B (EC 4.2.1.70) OR Ribosomal large subunit pseudouridine synthase D (EC 4.2.1.70) OR Ribosomal large subunit pseudouridine synthase A (EC 4.2.1.70) OR Ribosomal large subunit pseudouridine synthase B (EC 4.2.1.70) OR Ribosomal large subunit pseudouridine synthase C (EC 4.2.1.70) OR tRNA pseudouridine synthase A (EC 4.2.1.70)
ATP + Pseudouridine => ADP + H+ + Pseudouridine 5'-phosphate (rxn02375; conditional)
  requires: Pseudouridine kinase (EC 2.7.1.83)
H2O + CMP => Phosphate + Cytidine (rxn00363; conditional)
  requires: 5'-nucleotidase (EC 3.1.3.5) OR 5-nucleotidase SurE (EC 3.1.3.5) OR Exopolyphosphatase (EC 3.6.1.11)
ATP + Cytidine => ADP + CMP + H+ (rxn00365; conditional)
  requires: Uridine kinase (EC 2.7.1.48) [C1] OR Uridine kinase (EC 2.7.1.48)
ATP + CMP + H+ <=> ADP + CDP (rxn00364; conditional)
  requires: Cytidylate kinase (EC 2.7.4.14) OR Cytidylate kinase (EC 2.7.4.25)
H2O + CDP => Phosphate + CMP + 2 H+ (rxn00366; conditional)
  requires: Putative periplasmic protein YibQ, distant homology with nucleoside diphosphatase and polysaccharide deacetylase
H2O + 2 ATP + L-Glutamine + H2CO3 => 2 ADP + Phosphate + L-Glutamate + 2 H+ + Carbamoylphosphate (rxn00414; conditional)
  requires: Carbamoyl-phosphate synthase small chain (EC 6.3.5.5) AND Carbamoyl-phosphate synthase large chain (EC 6.3.5.5) AND Carbamoyl-phosphate synthase large chain B (EC 6.3.5.5)
L-Aspartate + Carbamoylphosphate => Phosphate + H+ + N-Carbamoyl-L-aspartate (rxn01018; conditional)
  requires: Aspartate carbamoyltransferase (EC 2.1.3.2) OR Aspartate carbamoyltransferase regulatory chain (PyrI)
H2O + S-Dihydroorotate <=> H+ + N-Carbamoyl-L-aspartate (rxn01465; conditional)
  requires: Dihydroorotase (EC 3.5.2.3)
H+ + Orotidylic acid => CO2 + UMP (rxn00710; conditional)
  requires: Orotidine 5'-phosphate decarboxylase (EC 4.1.1.23)
H2O + UMP => Phosphate + Uridine (rxn00708; conditional)
  requires: 5'-nucleotidase (EC 3.1.3.5) OR 5-nucleotidase SurE (EC 3.1.3.5) OR Exopolyphosphatase (EC 3.6.1.11)
ATP + Uridine => ADP + H+ + UMP (rxn00709; conditional)
  requires: Uridine kinase (EC 2.7.1.48) [C1] OR Uridine kinase (EC 2.7.1.48)
Uracil + PRPP => PPi + H+ + UMP (rxn00711; conditional)
  requires: Pyrimidine operon regulatory protein PyrR AND Uracil phosphoribosyltransferase (EC 2.4.2.9)
O2 + Uracil + FMNH2 => FMN + (Z)-3-Ureidoacrylate peracid + H+ (rxn16776; conditional)
  requires: Pyrimidine monooxygenase RutA (EC 1.14.99.46)
H2O + (Z)-3-Ureidoacrylate peracid <=> H+ + Carbamate + (Z)-3-Peroxyaminoacrylate (rxn16794; conditional)
  requires: Peroxyureidoacrylate/ureidoacrylate amidohydrolase RutB (EC 3.5.1.110)
Aminoacrylate + H+ => (Z)-3-Peroxyaminoacrylate (rxn16828; conditional)
  requires: Putative aminoacrylate peracid reductase RutC @ RidA/YER057c/UK114 superfamily protein AND Putative aminoacrylate peracid reductase RutC
H2O + UppppU => UTP + H+ + UMP (rxn00714; conditional)
  requires: Bis(5'-nucleosyl)-tetraphosphatase (asymmetrical) (EC 3.6.1.17)
UTP + Cytidine => UDP + CMP + H+ (rxn00368; conditional)
  requires: Uridine kinase (EC 2.7.1.48) [C1] OR Uridine kinase (EC 2.7.1.48)
NAD + Hydrouracil <=> NADH + H+ + Uracil (rxn00719; conditional)
  requires: NAD-dependent dihydropyrimidine dehydrogenase subunit PreT (EC 1.3.1.1) AND NAD-dependent dihydropyrimidine dehydrogenase subunit PreA (EC 1.3.1.1)
NADP + Hydrouracil <=> NADPH + H+ + Uracil (rxn00720; conditional)
  requires: Dihydropyrimidine dehydrogenase [NADP+] (EC 1.3.1.2)
Phosphate + Uridine <=> Uracil + Ribose 1-phosphate (rxn01366; conditional)
  requires: Pyrimidine-nucleoside phosphorylase (EC 2.4.2.2) OR Uridine phosphorylase (EC 2.4.2.3) OR Uridine phosphorylase
Phosphate + Cytidine <=> Cytosine + Ribose 1-phosphate (rxn01648; conditional)
  requires: Pyrimidine-nucleoside phosphorylase (EC 2.4.2.2)
H2O + Cytidine <=> D-Ribose + Cytosine (rxn01541; conditional)
  requires: Non-specific ribonucleoside hydrolase RihC AND Pyrimidine-specific ribonucleoside hydrolase RihA (EC 3.2.-.-) AND Pyrimidine-specific ribonucleoside hydrolase RihB (EC 3.2.2.8) AND Pyrimidine-specific ribonucleoside hydrolase RihA
H2O + H+ + 5-Methylcytosine => NH3 + Thymine (rxn01025; conditional)
  requires: Cytosine deaminase (EC 3.5.4.1)
NAD + Dihydrothymine <=> NADH + H+ + Thymine (rxn01027; conditional)
  requires: NAD-dependent dihydropyrimidine dehydrogenase subunit PreT (EC 1.3.1.1) AND NAD-dependent dihydropyrimidine dehydrogenase subunit PreA (EC 1.3.1.1)
NADP + Dihydrothymine <=> NADPH + H+ + Thymine (rxn01028; conditional)
  requires: Dihydropyrimidine dehydrogenase [NADP+] (EC 1.3.1.2)
Phosphate + Thymidine <=> Thymine + deoxyribose-1-phosphate (rxn01146; conditional)
  requires: Pyrimidine-nucleoside phosphorylase (EC 2.4.2.2) OR Thymidine phosphorylase (EC 2.4.2.4)
Phosphate + Deoxyuridine <=> Uracil + deoxyribose-1-phosphate (rxn01799; conditional)
  requires: Purine nucleoside phosphorylase (EC 2.4.2.1) OR Pyrimidine-nucleoside phosphorylase (EC 2.4.2.2)
O2 + S-Dihydroorotate => H2O2 + Orotate (rxn01360; conditional)
NAD + S-Dihydroorotate <=> NADH + H+ + Orotate (rxn01361; conditional)
  requires: Dihydroorotate dehydrogenase (NAD(+)), electron transfer subunit (EC 1.3.1.14) OR Dihydroorotate dehydrogenase (NAD(+)), catalytic subunit (EC 1.3.1.14)
PRPP + Orotate => PPi + H+ + Orotidylic acid (rxn01362; conditional)
  requires: Orotate phosphoribosyltransferase (EC 2.4.2.10)
H2O + Hydrouracil => H+ + 3-Ureidopropanoate (rxn01626; conditional)
  requires: Dihydropyrimidinase (EC 3.5.2.2)
H2O + 2 H+ + 3-Ureidopropanoate => CO2 + NH3 + beta-Alanine (rxn00654; conditional)
  requires: Beta-ureidopropionase (EC 3.5.1.6)
H2O + Dihydrothymine => H+ + 3-Ureidoisobutyrate (rxn02190; conditional)
  requires: Dihydropyrimidinase (EC 3.5.2.2)
H2O + 2 H+ + 3-Ureidoisobutyrate => CO2 + NH3 + 3-Aminoisobutanoate (rxn03188; conditional)
  requires: Beta-ureidopropionase (EC 3.5.1.6)
H2O + 2',3'-Cyclic UMP => H+ + 3'-UMP (rxn02522; conditional)
  requires: 2',3'-cyclic-nucleotide 2'-phosphodiesterase (EC 3.1.4.16)
H2O + 3'-UMP => Phosphate + Uridine (rxn01367; conditional)
UTP + Uridine => UDP + H+ + UMP (rxn00712; conditional)
  requires: Uridine kinase (EC 2.7.1.48) [C1] OR Uridine kinase (EC 2.7.1.48) OR Uridine kinase, type 2 (EC 2.7.1.48)
GTP + Uridine => GDP + H+ + UMP (rxn00713; conditional)
  requires: Uridine kinase (EC 2.7.1.48) [C1] OR Uridine kinase (EC 2.7.1.48)
ITP + Uridine <=> H+ + IDP + UMP (rxn00715; conditional)
  requires: Uridine kinase (EC 2.7.1.48) [C1] OR Uridine kinase (EC 2.7.1.48)
ITP + Cytidine <=> CMP + H+ + IDP (rxn00707; conditional)
  requires: Uridine kinase (EC 2.7.1.48)
H2O + 2',3'-Cyclic CMP => H+ + 3'-CMP (rxn02762; conditional)
  requires: 2',3'-cyclic-nucleotide 2'-phosphodiesterase (EC 3.1.4.16)
H2O + 3'-CMP => Phosphate + Cytidine (rxn01704; conditional)
GTP + Cytidine => GDP + CMP + H+ (rxn00369; conditional)
  requires: Uridine kinase (EC 2.7.1.48) [C1] OR Uridine kinase (EC 2.7.1.48)
H2O + H+ + Malonylurea <=> Malonuric acid (rxn06105; conditional)
H2O + Malonuric acid <=> H+ + Urea + Malonate (rxn07445; conditional)
2 H2O + 5-Methylbarbiturate <=> 2 H+ + Urea + Methylmalonate (rxn11578; conditional)
Fumarate + S-Dihydroorotate <=> Succinate + Orotate (rxn13251; gapfilling)
S-Dihydroorotate + Chinone <=> Orotate + Quinol (rxn14299; conditional)
NADP + Hydracrylic acid <=> NADPH + H+ + 3-Oxopropanoate (rxn16149; conditional)
  requires: 3-hydroxypropionate dehydrogenase (EC 1.1.1.298) AND Probable malonic semialdehyde reductase RutE (EC 1.1.1.298)
H2O + H+ + Aminoacrylate <=> NH3 + 3-Oxopropanoate (rxn16829; conditional)
  requires: Possible hydrolase or acyltransferase RutD in novel pyrimidine catabolism pathway
H2O + Ureidoacrylate => H+ + Carbamate + Aminoacrylate (rxn16826; conditional)
  requires: Peroxyureidoacrylate/ureidoacrylate amidohydrolase RutB (EC 3.5.1.110)
H2O + CTP => PPi + CMP + 2 H+ (rxn00367; conditional)
  requires: Nucleoside triphosphate pyrophosphohydrolase MazG (EC 3.6.1.8)
H2O + CTP + H+ => NH3 + UTP (rxn00407; conditional)
  requires: Deoxycytidine triphosphate deaminase (EC 3.5.4.13)
ATP + NH3 + UTP => ADP + Phosphate + CTP + 2 H+ (rxn00410; conditional)
  requires: CTP synthase (EC 6.3.4.2)
H2O + CTP => Phosphate + H+ + CDP (rxn00408; conditional)
ATP + CDP <=> ADP + CTP (rxn00409; conditional)
  requires: Nucleoside diphosphate kinase (EC 2.7.4.6)
CTP + trdrd => H2O + dCTP + trdox (rxn05235; conditional)
  requires: Ribonucleotide reductase of class III (anaerobic), large subunit (EC 1.17.4.2)
H2O + dCTP => PPi + 2 H+ + dCMP (rxn01222; conditional)
H2O + H+ + dCMP => NH3 + dUMP (rxn01217; conditional)
  requires: dCMP deaminase (EC 3.5.4.12)
ATP + H+ + dUMP <=> ADP + dUDP (rxn01517; conditional)
  requires: Thymidylate kinase (EC 2.7.4.9)
ATP + dUDP <=> ADP + dUTP (rxn01678; conditional)
  requires: Nucleoside diphosphate kinase (EC 2.7.4.6)
H2O + dUTP => PPi + 2 H+ + dUMP (rxn01519; conditional)
  requires: Deoxyuridine 5'-triphosphate nucleotidohydrolase (EC 3.6.1.23)
5-10-Methylenetetrahydrofolate + dUMP => dTMP + Dihydrofolate (rxn01520; conditional)
  requires: Thymidylate synthase (EC 2.1.1.45)
H2O + dTMP => Phosphate + Thymidine (rxn01145; conditional)
  requires: 5'-nucleotidase (EC 3.1.3.5) OR 5-nucleotidase SurE (EC 3.1.3.5) OR Exopolyphosphatase (EC 3.6.1.11)
ATP + Thymidine => ADP + H+ + dTMP (rxn01143; conditional)
  requires: Thymidine kinase (EC 2.7.1.21)
ATP + H+ + dTMP <=> ADP + dTDP (rxn01513; conditional)
  requires: Thymidylate kinase (EC 2.7.4.9)
H2O + dTDP => Phosphate + 2 H+ + dTMP (rxn01511; conditional)
H2O + ATP + L-Glutamine + UTP => ADP + Phosphate + L-Glutamate + CTP + 2 H+ (rxn00412; conditional)
  requires: CTP synthase (EC 6.3.4.2)
H2O + UTP => PPi + 2 H+ + UMP (rxn00463; conditional)
  requires: Nucleoside triphosphate pyrophosphohydrolase MazG (EC 3.6.1.8)
dATP + Uridine <=> H+ + UMP + dADP (rxn01129; conditional)
  requires: Uridine kinase (EC 2.7.1.48) [C1] OR Uridine kinase (EC 2.7.1.48) OR Uridine kinase, type 2 (EC 2.7.1.48)
dATP + Cytidine <=> CMP + H+ + dADP (rxn01128; conditional)
  requires: Uridine kinase (EC 2.7.1.48) [C1] OR Uridine kinase (EC 2.7.1.48) OR Uridine kinase, type 2 (EC 2.7.1.48)
H2O + Uridine <=> Uracil + D-Ribose (rxn00797; conditional)
  requires: Non-specific ribonucleoside hydrolase RihC AND Pyrimidine-specific ribonucleoside hydrolase RihA (EC 3.2.-.-) AND Pyrimidine-specific ribonucleoside hydrolase RihB (EC 3.2.2.8) AND Pyrimidine-specific ribonucleoside hydrolase RihA
H2O + dCMP => Phosphate + Deoxycytidine (rxn01218; conditional)
  requires: 5'-nucleotidase (EC 3.1.3.5) OR 5-nucleotidase SurE (EC 3.1.3.5) OR Nucleotidase YfbR, HD superfamily OR Exopolyphosphatase (EC 3.6.1.11)
ATP + Deoxycytidine => ADP + H+ + dCMP (rxn01220; conditional)
  requires: Deoxycytidine kinase (EC 2.7.1.74)
ATP + H+ + dCMP <=> ADP + dCDP (rxn01219; conditional)
  requires: Cytidylate kinase (EC 2.7.4.14) OR Cytidylate kinase (EC 2.7.4.25)
H2O + dCDP => Phosphate + 2 H+ + dCMP (rxn01221; conditional)
H2O + H+ + Cytidine => NH3 + Uridine (rxn01368; conditional)
  requires: Cytidine deaminase (EC 3.5.4.5)
dGTP + Uridine <=> H+ + UMP + dGDP (rxn01370; conditional)
  requires: Uridine kinase (EC 2.7.1.48) [C1] OR Uridine kinase (EC 2.7.1.48) OR Uridine kinase, type 2 (EC 2.7.1.48)
dGTP + Cytidine <=> CMP + H+ + dGDP (rxn01510; conditional)
  requires: Uridine kinase (EC 2.7.1.48) [C1] OR Uridine kinase (EC 2.7.1.48) OR Uridine kinase, type 2 (EC 2.7.1.48)
ATP + dTDP <=> ADP + TTP (rxn01512; conditional)
  requires: Nucleoside diphosphate kinase (EC 2.7.4.6)
H2O + TTP => Phosphate + H+ + dTDP (rxn01514; conditional)
TTP + Cytidine => CMP + H+ + dTDP (rxn01515; conditional)
  requires: Uridine kinase (EC 2.7.1.48) [C1] OR Uridine kinase (EC 2.7.1.48) OR Uridine kinase, type 2 (EC 2.7.1.48)
Uridine + TTP => H+ + UMP + dTDP (rxn01516; conditional)
  requires: Uridine kinase (EC 2.7.1.48) [C1] OR Uridine kinase (EC 2.7.1.48) OR Uridine kinase, type 2 (EC 2.7.1.48)
Uridine + dCTP <=> H+ + UMP + dCDP (rxn01674; conditional)
  requires: Uridine kinase (EC 2.7.1.48) [C1] OR Uridine kinase (EC 2.7.1.48) OR Uridine kinase, type 2 (EC 2.7.1.48)
ATP + dCDP <=> ADP + dCTP (rxn01673; conditional)
  requires: Nucleoside diphosphate kinase (EC 2.7.4.6)
H2O + H+ + dCTP => NH3 + dUTP (rxn01672; conditional)
  requires: Deoxycytidine triphosphate deaminase (EC 3.5.4.13)
H2O + dUTP => Phosphate + H+ + dUDP (rxn01677; conditional)
UDP + trdrd => H2O + dUDP + trdox (rxn06075; conditional)
  requires: (Ribonucleotide reductase of class Ia (aerobic), beta subunit (EC 1.17.4.1) AND Ribonucleotide reductase of class Ia (aerobic), alpha subunit (EC 1.17.4.1)) OR (Ribonucleotide reductase of class Ib (aerobic), alpha subunit (EC 1.17.4.1) AND Ribonucleotide reductase of class Ib (aerobic), beta subunit (EC 1.17.4.1)) OR Ribonucleotide reduction protein NrdI
UTP + trdrd => H2O + dUTP + trdox (rxn05236; conditional)
  requires: Ribonucleotide reductase of class III (anaerobic), large subunit (EC 1.17.4.2)
Uridine + dUTP <=> H+ + UMP + dUDP (rxn01679; conditional)
  requires: Uridine kinase (EC 2.7.1.48) [C1] OR Uridine kinase (EC 2.7.1.48) OR Uridine kinase, type 2 (EC 2.7.1.48)
ATP + Deoxyuridine => ADP + H+ + dUMP (rxn01518; conditional)
  requires: Thymidine kinase (EC 2.7.1.21)
H2O + dUMP => Phosphate + Deoxyuridine (rxn01521; conditional)
  requires: 5'-nucleotidase (EC 3.1.3.5) OR 5-nucleotidase SurE (EC 3.1.3.5) OR Exopolyphosphatase (EC 3.6.1.11)
dCTP + Cytidine <=> CMP + H+ + dCDP (rxn01705; conditional)
  requires: Uridine kinase (EC 2.7.1.48) [C1] OR Uridine kinase (EC 2.7.1.48) OR Uridine kinase, type 2 (EC 2.7.1.48)
CDP + trdrd => H2O + dCDP + trdox (rxn06076; conditional)
  requires: (Ribonucleotide reductase of class Ia (aerobic), beta subunit (EC 1.17.4.1) AND Ribonucleotide reductase of class Ia (aerobic), alpha subunit (EC 1.17.4.1)) OR (Ribonucleotide reductase of class Ib (aerobic), alpha subunit (EC 1.17.4.1) AND Ribonucleotide reductase of class Ib (aerobic), beta subunit (EC 1.17.4.1)) OR Ribonucleotide reduction protein NrdI
dUTP + Cytidine <=> CMP + H+ + dUDP (rxn01706; conditional)
  requires: Uridine kinase (EC 2.7.1.48) [C1] OR Uridine kinase (EC 2.7.1.48) OR Uridine kinase, type 2 (EC 2.7.1.48)
H2O + H+ + Deoxycytidine => NH3 + Deoxyuridine (rxn01800; conditional)
  requires: Cytidine deaminase (EC 3.5.4.5)
5-10-Methylenetetrahydrofolate + dUMP + FADH2 <=> FAD + H+ + Tetrahydrofolate + dTMP (rxn04464; conditional)
  requires: Thymidylate synthase (FAD) (EC 2.1.1.148)
2 H2O + dCTP => PPi + NH3 + H+ + dUMP (rxn05059; conditional)
  requires: Deoxycytidine triphosphate deaminase (EC 3.5.4.30) (dUMP-forming)
NADPH + H+ + 5-10-Methylenetetrahydrofolate + dUMP <=> NADP + Tetrahydrofolate + dTMP (rxn37797; conditional)
  requires: Thymidylate synthase ThyX (EC 2.1.1.148)
NADPH + H+ + trdox <=> NADP + trdrd (rxn05289; conditional)
  requires: Thioredoxin reductase (EC 1.8.1.9)